EC 1.2.1.60: 5-carboxymethyl-2-hydroxymuconic-semialdehyde dehydrogenase

Reaction catalysed:
- 2-hydroxy-5-carboxymethylmuconate semialdehyde + NAD(+) + H2O = (2E,4Z)-5-hydroxypenta-2,4-diene-1,2,5-tricarboxylate + NADH + 2 H(+)
Other names: carboxymethylhydroxymuconic semialdehyde dehydrogenase
Comments:
- Involved in the tyrosine degradation pathway in Arthrobacter sp.
Class: Oxidoreductases (EC 1.-.-.-) > Acting on the aldehyde or oxo group of donors (EC 1.2.-.-) > With NAD(+) or NADP(+) as acceptor (EC 1.2.1.-)
Rhea reactions: 2-hydroxy-5-carboxymethylmuconate semialdehyde + NAD(+) + H2O = (2E,4Z)-5-hydroxypenta-2,4-diene-1,2,5-tricarboxylate + NADH + 2 H(+) (RHEA:15681)
Pathways recorded on its proteins:
- Aromatic compound metabolism; 4-hydroxyphenylacetate degradation; pyruvate and succinate semialdehyde from 4-hydroxyphenylacetate (1)

Swiss-Prot proteins (1 in 1 organisms):
- Escherichia coli: hpcC (P42269)
